Transport systems of one family in the Transporter Classification Database (Putative transport proteins).

Protein: XNQ45931.1

Protein: WP_458282609.1

Protein: WP_308799101.1

Protein: F6FRT6

Name of this entry: Family 9.B.477 (TC 9.B.477).